Pathway: peptidoglycan biosynthesis
Organism: Yersinia pestis bv. Antiqua (strain Nepal516)

Class: Cell wall biogenesis

Member: D-alanine--D-alanine ligase, gene ddl (YPN_0423), UniProt Q1CMM5, EC 6.3.2.4
  2 D-alanine + ATP = D-alanyl-D-alanine + ADP + phosphate + H(+) [RHEA:11224]
  Cofactors: Mg(2+), Mn(2+)
  Location: Cytoplasm
  Evidence for the pathway: by sequence model
Member: Phospho-N-acetylmuramoyl-pentapeptide-transferase, gene mraY (YPN_0418), UniProt Q1CMN0, EC 2.7.8.13
  UDP-N-acetyl-alpha-D-muramoyl-L-alanyl-gamma-D-glutamyl-meso-2,6-diaminopimeloyl-D-alanyl-D-alanine + di-trans,octa-cis-undecaprenyl phosphate = di-trans,octa-cis-undecaprenyl diphospho-N-acetyl-alpha-D-muramoyl-L-alanyl-D-glutamyl-meso-2,6-diaminopimeloyl-D-alanyl-D-alanine + UMP [RHEA:28386]
  Cofactors: Mg(2+)
  Location: Cell inner membrane; Multi-pass membrane protein
  Function: Catalyzes the initial step of the lipid cycle reactions in the biosynthesis of the cell wall peptidoglycan: transfers peptidoglycan precursor phospho-MurNAc-pentapeptide from UDP-MurNAc-pentapeptide onto the lipid carrier undecaprenyl phosphate, yielding undecaprenyl-pyrophosphoryl-MurNAc-pentapeptide, known as lipid I.
  Evidence for the pathway: by sequence model
Member: Biosynthetic peptidoglycan transglycosylase, gene mtgA (YPN_3435), UniProt Q1CE18, EC 2.4.99.28
  [GlcNAc-(1->4)-Mur2Ac(oyl-L-Ala-gamma-D-Glu-L-Lys-D-Ala-D-Ala)](n)-di-trans,octa-cis-undecaprenyl diphosphate + beta-D-GlcNAc-(1->4)-Mur2Ac(oyl-L-Ala-gamma-D-Glu-L-Lys-D-Ala-D-Ala)-di-trans,octa-cis-undecaprenyl diphosphate = [GlcNAc-(1->4)-Mur2Ac(oyl-L-Ala-gamma-D-Glu-L-Lys-D-Ala-D-Ala)](n+1)-di-trans,octa-cis-undecaprenyl diphosphate + di-trans,octa-cis-undecaprenyl diphosphate + H(+) [RHEA:23708]
  Location: Cell inner membrane; Single-pass membrane protein
  Evidence for the pathway: by sequence model
Member: UDP-N-acetylglucosamine 1-carboxyvinyltransferase, gene murA (YPN_3451), UniProt Q1CE02, EC 2.5.1.7
  phosphoenolpyruvate + UDP-N-acetyl-alpha-D-glucosamine = UDP-N-acetyl-3-O-(1-carboxyvinyl)-alpha-D-glucosamine + phosphate [RHEA:18681]
  Location: Cytoplasm
  Evidence for the pathway: by sequence model
Member: UDP-N-acetylmuramate--L-alanine ligase, gene murC (YPN_0422), UniProt Q1CMM6, EC 6.3.2.8
  UDP-N-acetyl-alpha-D-muramate + L-alanine + ATP = UDP-N-acetyl-alpha-D-muramoyl-L-alanine + ADP + phosphate + H(+) [RHEA:23372]
  Location: Cytoplasm
  Evidence for the pathway: by sequence model
Member: UDP-N-acetylmuramoylalanine--D-glutamate ligase, gene murD (YPN_0419), UniProt Q1CMM9, EC 6.3.2.9
  UDP-N-acetyl-alpha-D-muramoyl-L-alanine + D-glutamate + ATP = UDP-N-acetyl-alpha-D-muramoyl-L-alanyl-D-glutamate + ADP + phosphate + H(+) [RHEA:16429]
  Location: Cytoplasm
  Evidence for the pathway: by sequence model
Member: UDP-N-acetylglucosamine--N-acetylmuramyl-(pentapeptide) pyrophosphoryl-undecaprenol N-acetylglucosamine transferase, gene murG (YPN_0421), UniProt Q1CMM7, EC 2.4.1.227
  di-trans,octa-cis-undecaprenyl diphospho-N-acetyl-alpha-D-muramoyl-L-alanyl-D-glutamyl-meso-2,6-diaminopimeloyl-D-alanyl-D-alanine + UDP-N-acetyl-alpha-D-glucosamine = di-trans,octa-cis-undecaprenyl diphospho-[N-acetyl-alpha-D-glucosaminyl-(1->4)]-N-acetyl-alpha-D-muramoyl-L-alanyl-D-glutamyl-meso-2,6-diaminopimeloyl-D-alanyl-D-alanine + UDP + H(+) [RHEA:31227]
  Location: Cell inner membrane; Peripheral membrane protein; Cytoplasmic side
  Evidence for the pathway: by sequence model
